MNXR201754: reaction in the MetaNetX namespace

Reaction: pentanoate (MNXM3382) [side 1] + estrone 3-sulfate (MNXM727399) [side 2] = pentanoate (MNXM3382) [side 2] + estrone 3-sulfate (MNXM727399) [side 1]
Mass and charge balanced. Transport between compartments.
Compounds:
- pentanoate (MNXM3382; chebi:31011), C5H9O2, charge -1, SMILES CCCCC(=O)[O-]
- estrone 3-sulfate (MNXM727399; chebi:60050), C18H21O5S, charge -1, SMILES C[C@]12CC[C@@H]3C4=C(C=C(OS(=O)(=O)[O-])C=C4)CC[C@H]3[C@@H]1CCC2=O

The same reaction in each source database:
- Rhea 72559: pentanoate(in) + estrone 3-sulfate(out) = pentanoate(out) + estrone 3-sulfate(in)
